# Frigidity
Organism: Homo sapiens
Source: DisGeNet, disease

Members (6):
1. CYP17A1, CYP2D6, GRIA1, GRIA3, GRIK2, PRL